# Ambroxol
KEGG drug group DG01073

Members:
* D07442  Ambroxol (INN)
* D01479  Ambroxol hydrochloride (JAN)  <JP>

Comment:
* ATC code: R02AD05 R05CB06
